RAS guanyl releasing protein 1
Class: protein
Family: EF-hand domain containing proteins
Genes: human RASGRP1; mouse Rasgrp1; rat Rasgrp1

Ligands:
RasGRP activator 1 (activator, binding; pKi 9.6; human; PMID 24794745)